xanthine(out) + ATP + H2O = xanthine(in) + ADP + phosphate + H(+)
Rhea reaction RHEA:68576

Left side:
- xanthine [9H-xanthine] (outside): CHEBI:17712; formula C5H4N4O2, charge 0; SMILES O=c1[nH]c(=O)c2nc[nH]c2[nH]1
- ATP [ATP(4−)]: CHEBI:30616; formula C10H12N5O13P3, charge -4; SMILES Nc1ncnc2c1ncn2[C@@H]1O[C@H](COP(=O)([O-])OP(=O)([O-])OP(=O)([O-])[O-])[C@@H](O)[C@H]1O
- H2O [water]: CHEBI:15377; formula H2O, charge 0; SMILES O
Right side:
- xanthine [9H-xanthine] (inside): CHEBI:17712; formula C5H4N4O2, charge 0; SMILES O=c1[nH]c(=O)c2nc[nH]c2[nH]1
- ADP [ADP(3−)]: CHEBI:456216; formula C10H12N5O10P2, charge -3; SMILES Nc1ncnc2c1ncn2[C@@H]1O[C@H](COP(=O)([O-])OP(=O)([O-])[O-])[C@@H](O)[C@H]1O
- phosphate [hydrogenphosphate]: CHEBI:43474; formula HO4P, charge -2; SMILES O=P([O-])([O-])O
- H(+) [hydron]: CHEBI:15378; formula H, charge 1; SMILES [H+]
Reaction SMILES (left to right): O=C1NC(=O)C2=C(NC=N2)N1.NC1=NC=NC2=C1N=CN2[C@@H]1O[C@H](COP(=O)([O-])OP(=O)([O-])OP(=O)([O-])[O-])[C@@H](O)[C@H]1O.[H]O[H]>>O=C1NC(=O)C2=C(NC=N2)N1.NC1=NC=NC2=C1N=CN2[C@@H]1O[C@H](COP(=O)([O-])OP(=O)([O-])[O-])[C@@H](O)[C@H]1O.O=P([O-])([O-])O.[H+]
Status: approved, transport across a membrane, chemically balanced.
Cross-references: MetaCyc TRANS-RXN0-561

Enzymes curated in Swiss-Prot (1 proteins, 1 organisms):
- Drosophila melanogaster (Fruit fly): w, Protein white (P10090; curator inference; PMID:117796, PMID:33820991)

Literature: PMID:117796
